aluminum sulfate
Mus musculus, Comparative Toxicogenomics Database, MeSH C041524

Aluminum sulfate affects the expression of protein:
- App (PMID 10721010)

Aluminum sulfate results in increased expression of protein:
- Il1b (PMID 36627344)

Interactions in context:
- Dexamethasone inhibits the reaction [[Ovalbumin co-treated with aluminum sulfate] results in increased expression of ATF4 mRNA] (PMID 27660012)
- Gu-Ben-Fang-Xiao decoction inhibits the reaction [[Ovalbumin co-treated with aluminum sulfate] results in increased expression of ATF4 mRNA] (PMID 27660012)
- Gu-Ben-Fang-Xiao decoction inhibits the reaction [[Ovalbumin co-treated with aluminum sulfate] results in increased expression of ATF4 protein] (PMID 27660012)
- montelukast inhibits the reaction [[Ovalbumin co-treated with aluminum sulfate] results in increased expression of ATF4 mRNA] (PMID 27660012)
- [Ovalbumin co-treated with aluminum sulfate] results in increased expression of ATF4 mRNA (PMID 27660012)
- [Ovalbumin co-treated with aluminum sulfate] results in increased expression of ATF4 protein (PMID 27660012)
- CASP1 protein promotes the reaction [[Lipopolysaccharides co-treated with aluminum sulfate] results in increased secretion of IL1B protein] (PMID 24158569)
- leptomycin B inhibits the reaction [[Lipopolysaccharides co-treated with aluminum sulfate] results in increased activity of CASP1 protein] (PMID 23430110)
- [Lipopolysaccharides co-treated with aluminum sulfate] results in increased activity of CASP1 protein (PMID 23430110)
- [Ovalbumin co-treated with aluminum sulfate] results in increased secretion of CCL11 protein (PMID 27660012)
- Dexamethasone inhibits the reaction [[Ovalbumin co-treated with aluminum sulfate] results in increased secretion of CXCL1 protein] (PMID 27660012)
- Gu-Ben-Fang-Xiao decoction inhibits the reaction [[Ovalbumin co-treated with aluminum sulfate] results in increased secretion of CXCL1 protein] (PMID 27660012)
- [Ovalbumin co-treated with aluminum sulfate] results in increased secretion of CXCL1 protein (PMID 27660012)
- [Ovalbumin co-treated with aluminum sulfate] results in increased secretion of CXCL2 protein (PMID 27660012)
- Gu-Ben-Fang-Xiao decoction inhibits the reaction [[Ovalbumin co-treated with aluminum sulfate] results in increased expression of DDIT3 mRNA] (PMID 27660012)
- Gu-Ben-Fang-Xiao decoction inhibits the reaction [[Ovalbumin co-treated with aluminum sulfate] results in increased expression of DDIT3 protein] (PMID 27660012)
- montelukast inhibits the reaction [[Ovalbumin co-treated with aluminum sulfate] results in increased expression of DDIT3 mRNA] (PMID 27660012)
- montelukast inhibits the reaction [[Ovalbumin co-treated with aluminum sulfate] results in increased expression of DDIT3 protein] (PMID 27660012)
- [Ovalbumin co-treated with aluminum sulfate] results in increased expression of DDIT3 mRNA (PMID 27660012)
- [Ovalbumin co-treated with aluminum sulfate] results in increased expression of DDIT3 protein (PMID 27660012)
- Gu-Ben-Fang-Xiao decoction inhibits the reaction [[Ovalbumin co-treated with aluminum sulfate] results in increased expression of EIF2AK3 mRNA] (PMID 27660012)
- Gu-Ben-Fang-Xiao decoction inhibits the reaction [[Ovalbumin co-treated with aluminum sulfate] results in increased expression of EIF2AK3 protein] (PMID 27660012)
- montelukast inhibits the reaction [[Ovalbumin co-treated with aluminum sulfate] results in increased expression of EIF2AK3 mRNA] (PMID 27660012)
- [Ovalbumin co-treated with aluminum sulfate] results in increased expression of EIF2AK3 mRNA (PMID 27660012)
- [Ovalbumin co-treated with aluminum sulfate] results in increased expression of EIF2AK3 protein (PMID 27660012)
- Dexamethasone inhibits the reaction [[Ovalbumin co-treated with aluminum sulfate] results in increased expression of EIF2S1 mRNA] (PMID 27660012)
- Gu-Ben-Fang-Xiao decoction inhibits the reaction [[Ovalbumin co-treated with aluminum sulfate] results in increased expression of EIF2S1 mRNA] (PMID 27660012)
- Gu-Ben-Fang-Xiao decoction inhibits the reaction [[Ovalbumin co-treated with aluminum sulfate] results in increased phosphorylation of EIF2S1 protein] (PMID 27660012)
- [Ovalbumin co-treated with aluminum sulfate] results in increased expression of and results in increased phosphorylation of EIF2S1 protein (PMID 27660012)
- [Ovalbumin co-treated with aluminum sulfate] results in increased expression of EIF2S1 mRNA (PMID 27660012)
- Dexamethasone inhibits the reaction [[Ovalbumin co-treated with aluminum sulfate] results in increased expression of ERN1 mRNA] (PMID 27660012)
- Dexamethasone inhibits the reaction [[Ovalbumin co-treated with aluminum sulfate] results in increased expression of ERN1 protein] (PMID 27660012)
- Gu-Ben-Fang-Xiao decoction inhibits the reaction [[Ovalbumin co-treated with aluminum sulfate] results in increased expression of ERN1 mRNA] (PMID 27660012)
- Gu-Ben-Fang-Xiao decoction inhibits the reaction [[Ovalbumin co-treated with aluminum sulfate] results in increased expression of ERN1 protein] (PMID 27660012)
- montelukast inhibits the reaction [[Ovalbumin co-treated with aluminum sulfate] results in increased expression of ERN1 mRNA] (PMID 27660012)
- montelukast inhibits the reaction [[Ovalbumin co-treated with aluminum sulfate] results in increased expression of ERN1 protein] (PMID 27660012)
- [Ovalbumin co-treated with aluminum sulfate] results in increased expression of ERN1 mRNA (PMID 27660012)
- [Ovalbumin co-treated with aluminum sulfate] results in increased expression of ERN1 protein (PMID 27660012)
- Gu-Ben-Fang-Xiao decoction promotes the reaction [[Ovalbumin co-treated with aluminum sulfate] results in increased expression of IFNG protein] (PMID 27660012)
- montelukast promotes the reaction [[Ovalbumin co-treated with aluminum sulfate] results in increased expression of IFNG protein] (PMID 27660012)
- [Ovalbumin co-treated with aluminum sulfate] results in increased expression of IFNG protein (PMID 27660012)
- [Ovalbumin co-treated with aluminum sulfate] results in increased secretion of IL13 protein (PMID 38754639)
- TLR2 protein affects the reaction [[Ovalbumin co-treated with aluminum sulfate] results in increased secretion of IL13 protein] (PMID 38754639)
- TLR2 protein affects the reaction [U 0126 inhibits the reaction [[Ovalbumin co-treated with aluminum sulfate] results in increased secretion of IL13 protein]] (PMID 38754639)
- U 0126 inhibits the reaction [[Ovalbumin co-treated with aluminum sulfate] results in increased secretion of IL13 protein] (PMID 38754639)
- 1,2-bis(2-aminophenoxy)ethane N,N,N',N'-tetraacetic acid acetoxymethyl ester inhibits the reaction [[Lipopolysaccharides co-treated with aluminum sulfate] results in increased secretion of IL1B protein] (PMID 24158569)
- leptomycin B inhibits the reaction [[Lipopolysaccharides co-treated with aluminum sulfate] results in increased expression of IL1B protein] (PMID 23430110)
- [Lipopolysaccharides co-treated with aluminum sulfate] results in increased expression of and results in increased activity of and results in increased secretion of IL1B protein (PMID 23430110)
- [Lipopolysaccharides co-treated with aluminum sulfate] results in increased secretion of IL1B protein (PMID 24158569)
- NLRP3 protein promotes the reaction [[Lipopolysaccharides co-treated with aluminum sulfate] results in increased secretion of IL1B protein] (PMID 24158569)
- PYCARD protein promotes the reaction [[Lipopolysaccharides co-treated with aluminum sulfate] results in increased secretion of IL1B protein] (PMID 24158569)
- tabersonine inhibits the reaction [aluminum sulfate results in increased expression of IL1B protein] (PMID 36627344)
- [Ovalbumin co-treated with aluminum sulfate] results in increased secretion of IL4 protein (PMID 38754639)
- TLR2 protein affects the reaction [[Ovalbumin co-treated with aluminum sulfate] results in increased secretion of IL4 protein] (PMID 38754639)
- TLR2 protein affects the reaction [U 0126 inhibits the reaction [[Ovalbumin co-treated with aluminum sulfate] results in increased secretion of IL4 protein]] (PMID 38754639)
- U 0126 inhibits the reaction [[Ovalbumin co-treated with aluminum sulfate] results in increased secretion of IL4 protein] (PMID 38754639)
- [Ovalbumin co-treated with aluminum sulfate] results in increased secretion of IL5 protein (PMID 38754639)
- TLR2 protein affects the reaction [[Ovalbumin co-treated with aluminum sulfate] results in increased secretion of IL5 protein] (PMID 38754639)
- TLR2 protein affects the reaction [U 0126 inhibits the reaction [[Ovalbumin co-treated with aluminum sulfate] results in increased secretion of IL5 protein]] (PMID 38754639)
- U 0126 inhibits the reaction [[Ovalbumin co-treated with aluminum sulfate] results in increased secretion of IL5 protein] (PMID 38754639)
- [Ovalbumin co-treated with aluminum sulfate] results in increased expression of LGALS3 protein (PMID 38754639)
- TLR2 protein affects the reaction [[Ovalbumin co-treated with aluminum sulfate] results in increased expression of LGALS3 protein] (PMID 38754639)
- TLR2 protein affects the reaction [U 0126 inhibits the reaction [[Ovalbumin co-treated with aluminum sulfate] results in increased expression of LGALS3 protein]] (PMID 38754639)
- U 0126 inhibits the reaction [[Ovalbumin co-treated with aluminum sulfate] results in increased expression of LGALS3 protein] (PMID 38754639)
- [Ovalbumin co-treated with aluminum sulfate] results in increased phosphorylation of MAPK1 protein (PMID 38754639)
- TLR2 protein affects the reaction [[Ovalbumin co-treated with aluminum sulfate] results in increased phosphorylation of MAPK1 protein] (PMID 38754639)
- U 0126 affects the reaction [TLR2 protein affects the reaction [[Ovalbumin co-treated with aluminum sulfate] results in increased phosphorylation of MAPK1 protein]] (PMID 38754639)
- [Ovalbumin co-treated with aluminum sulfate] results in increased phosphorylation of MAPK3 protein (PMID 38754639)
- TLR2 protein affects the reaction [[Ovalbumin co-treated with aluminum sulfate] results in increased phosphorylation of MAPK3 protein] (PMID 38754639)
- U 0126 affects the reaction [TLR2 protein affects the reaction [[Ovalbumin co-treated with aluminum sulfate] results in increased phosphorylation of MAPK3 protein]] (PMID 38754639)
- Dexamethasone inhibits the reaction [[Ovalbumin co-treated with aluminum sulfate] results in increased expression of MAPK8 mRNA] (PMID 27660012)
- Gu-Ben-Fang-Xiao decoction inhibits the reaction [[Ovalbumin co-treated with aluminum sulfate] results in increased expression of MAPK8 mRNA] (PMID 27660012)
- Gu-Ben-Fang-Xiao decoction inhibits the reaction [[Ovalbumin co-treated with aluminum sulfate] results in increased expression of MAPK8 protein] (PMID 27660012)
- montelukast inhibits the reaction [[Ovalbumin co-treated with aluminum sulfate] results in increased expression of MAPK8 protein] (PMID 27660012)
- [Ovalbumin co-treated with aluminum sulfate] results in increased expression of MAPK8 mRNA (PMID 27660012)
- [Ovalbumin co-treated with aluminum sulfate] results in increased expression of MAPK8 protein (PMID 27660012)
- [Ovalbumin co-treated with aluminum sulfate] results in increased phosphorylation of MAPK8 protein (PMID 38754639)
- TLR2 protein affects the reaction [[Ovalbumin co-treated with aluminum sulfate] results in increased phosphorylation of MAPK8 protein] (PMID 38754639)
- Gu-Ben-Fang-Xiao decoction inhibits the reaction [[Ovalbumin co-treated with aluminum sulfate] results in increased expression of ORMDL3 mRNA] (PMID 27660012)
- montelukast inhibits the reaction [[Ovalbumin co-treated with aluminum sulfate] results in increased expression of ORMDL3 mRNA] (PMID 27660012)
- [Ovalbumin co-treated with aluminum sulfate] results in increased expression of ORMDL3 mRNA (PMID 27660012)
- [Ovalbumin co-treated with aluminum sulfate] results in increased expression of ORMDL3 protein (PMID 27660012)
- [Lipopolysaccharides co-treated with aluminum sulfate] results in increased expression of PML protein (PMID 23430110)
- [Ovalbumin co-treated with aluminum sulfate] results in increased expression of TLR2 protein (PMID 38754639)
- Dexamethasone inhibits the reaction [[Ovalbumin co-treated with aluminum sulfate] results in increased expression of XBP1 protein] (PMID 27660012)
- Gu-Ben-Fang-Xiao decoction inhibits the reaction [[Ovalbumin co-treated with aluminum sulfate] results in increased expression of XBP1 mRNA] (PMID 27660012)
- Gu-Ben-Fang-Xiao decoction inhibits the reaction [[Ovalbumin co-treated with aluminum sulfate] results in increased expression of XBP1 protein] (PMID 27660012)
- montelukast inhibits the reaction [[Ovalbumin co-treated with aluminum sulfate] results in increased expression of XBP1 mRNA] (PMID 27660012)
- montelukast inhibits the reaction [[Ovalbumin co-treated with aluminum sulfate] results in increased expression of XBP1 protein] (PMID 27660012)
- [Ovalbumin co-treated with aluminum sulfate] results in increased expression of XBP1 mRNA (PMID 27660012)
- [Ovalbumin co-treated with aluminum sulfate] results in increased expression of XBP1 protein (PMID 27660012)

Effects on cell and tissue processes:
- [Ovalbumin co-treated with aluminum sulfate] results in increased activation of innate immune response, in Lung (PMID 38754639)
- TLR2 protein affects the reaction [[Ovalbumin co-treated with aluminum sulfate] results in increased activation of innate immune response], in Lung (PMID 38754639)
- TLR2 protein affects the reaction [U 0126 inhibits the reaction [[Ovalbumin co-treated with aluminum sulfate] results in increased activation of innate immune response]], in Lung (PMID 38754639)
- U 0126 inhibits the reaction [[Ovalbumin co-treated with aluminum sulfate] results in increased activation of innate immune response], in Lung (PMID 38754639)
- [Ovalbumin co-treated with aluminum sulfate] results in increased eosinophil migration, in Lung, Eosinophils (PMID 38754639)
- TLR2 protein affects the reaction [[Ovalbumin co-treated with aluminum sulfate] results in increased eosinophil migration], in Lung, Eosinophils (PMID 38754639)
- TLR2 protein affects the reaction [U 0126 inhibits the reaction [[Ovalbumin co-treated with aluminum sulfate] results in increased eosinophil migration]], in Lung, Eosinophils (PMID 38754639)
- U 0126 inhibits the reaction [[Ovalbumin co-treated with aluminum sulfate] results in increased eosinophil migration], in Lung, Eosinophils (PMID 38754639)
- [Ovalbumin co-treated with aluminum sulfate] results in increased leukocyte migration involved in inflammatory response, in Lung (PMID 38754639)
- TLR2 protein affects the reaction [[Ovalbumin co-treated with aluminum sulfate] results in increased leukocyte migration involved in inflammatory response], in Lung (PMID 38754639)
- TLR2 protein affects the reaction [U 0126 inhibits the reaction [[Ovalbumin co-treated with aluminum sulfate] results in increased leukocyte migration involved in inflammatory response]], in Lung (PMID 38754639)
- U 0126 inhibits the reaction [[Ovalbumin co-treated with aluminum sulfate] results in increased leukocyte migration involved in inflammatory response], in Lung (PMID 38754639)
- [Ovalbumin co-treated with aluminum sulfate] results in increased lymphocyte migration, in Lung, Lymphocytes (PMID 38754639)
- TLR2 protein affects the reaction [[Ovalbumin co-treated with aluminum sulfate] results in increased lymphocyte migration], in Lung, Lymphocytes (PMID 38754639)
- TLR2 protein affects the reaction [U 0126 inhibits the reaction [[Ovalbumin co-treated with aluminum sulfate] results in increased lymphocyte migration]], in Lung, Lymphocytes (PMID 38754639)
- U 0126 inhibits the reaction [[Ovalbumin co-treated with aluminum sulfate] results in increased lymphocyte migration], in Lung, Lymphocytes (PMID 38754639)
- [Ovalbumin co-treated with aluminum sulfate] results in increased macrophage migration, in Lung, Lymphocytes (PMID 38754639)
- TLR2 protein affects the reaction [[Ovalbumin co-treated with aluminum sulfate] results in increased macrophage migration], in Lung, Lymphocytes (PMID 38754639)
- TLR2 protein affects the reaction [U 0126 inhibits the reaction [[Ovalbumin co-treated with aluminum sulfate] results in increased macrophage migration]], in Lung, Lymphocytes (PMID 38754639)
- U 0126 inhibits the reaction [[Ovalbumin co-treated with aluminum sulfate] results in increased macrophage migration], in Lung, Lymphocytes (PMID 38754639)
- [Ovalbumin co-treated with aluminum sulfate] results in increased neutrophil migration, in Lung, Lymphocytes (PMID 38754639)
- TLR2 protein affects the reaction [[Ovalbumin co-treated with aluminum sulfate] results in increased neutrophil migration], in Lung, Lymphocytes (PMID 38754639)
- TLR2 protein affects the reaction [U 0126 inhibits the reaction [[Ovalbumin co-treated with aluminum sulfate] results in increased neutrophil migration]], in Lung, Lymphocytes (PMID 38754639)
- U 0126 inhibits the reaction [[Ovalbumin co-treated with aluminum sulfate] results in increased neutrophil migration], in Lung, Lymphocytes (PMID 38754639)
